Organism: Homo sapiens
Source: Almen2009, functional category of intercellular communication
Parent category: receptor

Members (1):
NRP2

Category: neuropilin